immune checkpoint inhibitor BMS-1
Mus musculus, Comparative Toxicogenomics Database, MeSH C000722770

Interactions in context:
- TMPRSS2 protein affects the susceptibility to immune checkpoint inhibitor BMS-1 (PMID 38862975)
